Organism: Homo sapiens
Source: DisGeNet, disease

Members (13):
ABCD3, HSD17B4, PEX1, PEX10, PEX12, PEX13, PEX14, PEX16, PEX19, PEX2, PEX26, PEX3, PEX6

Category: Zellweger Spectrum